SRB5 (SGD:S000003336)
GO-CAM causal activity model. Organism: Saccharomyces cerevisiae S288C.

Annotated activities:
- SRB5 has RNA polymerase II core promoter sequence-specific DNA binding; input HSP104; part of cellular response to heat [PMID 23447536]
- SRB5 has RNA polymerase II core promoter sequence-specific DNA binding; input SSA4; part of cellular response to heat [PMID 23447536]
- SRB5 has RNA polymerase II core promoter sequence-specific DNA binding; input HSP82; part of cellular response to heat [PMID 23447536]
- SRB5 has RNA polymerase II core promoter sequence-specific DNA binding; input ZPR1; part of cellular response to heat [PMID 23447536]
- SRB5 acts in positive regulation of transcription by RNA polymerase II [PMID 8187178]
- SRB5 acts in termination of RNA polymerase II transcription [PMID 23476016]
- SRB5 acts in RNA polymerase II preinitiation complex assembly [PMID 8324825]
- SRB5 acts in transcription open complex formation at RNA polymerase II promoter [PMID 20048049]
- SRB5 has transcription coactivator activity [PMID 15831453]
Other statements:
- SRB5 (part of core mediator complex) [PMID 9891034]